Reaction: EI (MNXM11472) + phosphoenolpyruvate (MNXM73) = phosphate-EI (MNXM12644) + pyruvate (MNXM23)
Not balanced or not checked.
Compounds:
- EI (MNXM11472; seedM:cpd16204)
- phosphoenolpyruvate (MNXM73; chebi:58702), C3H2O6P, charge -3, SMILES C=C(OP(=O)([O-])[O-])C(=O)[O-]
- phosphate-EI (MNXM12644; seedM:cpd16203)
- pyruvate (MNXM23; chebi:15361), C3H3O3, charge -1, SMILES CC(=O)C(=O)[O-]

The same reaction in each source database:
- ModelSEED: Phosphoenolpyruvate + EI = Pyruvate + phosphate-EI

Names: rbs_513

Source identifiers: ModelSEED rxn11166
MetaNetX MNXR136526
